EC 4.1.3.3: N-acetylneuraminate lyase (BRENDA) (part 6 of 6)
Reaction: aceneuramate = N-acetyl-D-mannosamine + pyruvate

Names used:
- class I NAL; Staphylococcus aureus [Timms 2013]
- EcNanA; Escherichia coli K-12 [Li 2008]
- N-acetyl-d-neuraminic acid aldolase; Escherichia coli, Lactiplantibacillus plantarum [Wang 2006, Zhang 2010, Gao 2011, Garcia-Garcia 2011]
- N-acetyl-D-neuraminic acid lyase; Escherichia coli, Sus scrofa [Lee 2007, Campeotto 2009, Hu 2010]
- N-Acetylneuraminate lyase; Pasteurella multocida, Escherichia coli K-12, Homo sapiens, Lactiplantibacillus plantarum, Mycoplasma sp. [Li 2008, Chu 2009, Sanchez-Carron 2011, Wang 2018]
- N-acetylneuraminate pyruvate lyase; Mus musculus [Xiao 2013]
- N-Acetylneuraminic acid aldolase; Escherichia coli [Campeotto 2010]
- N-Acetylneuraminic acid lyase; Escherichia coli, Haemophilus influenzae, Staphylococcus aureus, Corynebacterium glutamicum [Campeotto 2010, Daniels 2014, Sun 2013, Timms 2013, Ji 2015]
- NAL; Haemophilus influenzae, Escherichia coli, Sus scrofa, Pasteurella multocida, Staphylococcus aureus, Staphylococcus carnosus, Corynebacterium glutamicum, Mycoplasma sp., Latilactobacillus sakei, Limosilactobacillus antri [Barbosa 2000, Huang 2007, Campeotto 2009, Hu 2010, Devenish 2009, Huynh 2013, Sun 2013, Timms 2013, Garcia Garcia 2012, Wang 2017, Wang 2018, Garcia-Garcia 2014, Ji 2015]
- NanA; Pasteurella multocida, Escherichia coli K-12 [Li 2008]
- Neu5Ac aldolase; Escherichia coli, Latilactobacillus sakei, Limosilactobacillus antri [Kok 2001, Wang 2006, Zhang 2010, Garcia-Garcia 2014]
- Neu5Ac lyase; Escherichia coli [Huang 2007, Paccalet 2007]
- NeuAc lyase; Escherichia coli [Lee 2007]
- NPL; Mus musculus [Xiao 2013]
- PmNanA; Pasteurella multocida [Li 2008]
- sialate aldolase; Homo sapiens [Barbosa 2000]
- sialate-pyruvate lyase; Homo sapiens [Barbosa 2000]
- Sialic acid aldolase; Escherichia coli, Pasteurella multocida, Escherichia coli K-12, Lactiplantibacillus plantarum [Lee 2004, Huang 2007, Yu 2006, Li 2008, Sanchez-Carron 2011, Campeotto 2010]

References:
[Kok 2001] Kok, G.B.; Campbell, M.; Mackey, B.L.; von Itzstein, M. Synthesis of C-3 nitrogen-containing derivatives of N-acetyl-alpha,beta-D-mannosamine as substrates for N-acetylneuraminic acid aldolase (2001), Carbohydr. Res., 332, 133-139.
[Barbosa 2000] Barbosa, J.A.R.G.; Smith, B.J.; DeGori, R.; Ooi, H.C.; Marcuccio, S.M.; Campi, E.M.; Jackson, W.R.; Brossmer, R.; Sommer, M.; Lawrence, M.C. Active Site Modulation in the N-Acetylneuraminate Lyase Sub-family as Revealed by the Structure of the Inhibitor-complexed Haemophilus influenzae Enzyme (2000), J. Mol. Biol., 303, 405-421.
[Lee 2004] Lee, J.O.; Yi, J.K.; Lee, S.G.; Takahashi, S.; Kim, B.G. Production of N-acetylneuraminic acid from N-acetylglucosamine and pyruvate using recombinant human renin binding protein and sialic acid aldolase in one pot (2004), Enzyme Microb. Technol., 35, 121-125.
[Lee 2007] Lee, Y.C.; Chien, H.C.; Hsu, W.H. Production of N-acetyl-D-neuraminic acid by recombinant whole cells expressing Anabaena sp. CH1 N-acetyl-D-glucosamine 2-epimerase and Escherichia coli N-acetyl-D-neuraminic acid lyase (2007), J. Biotechnol., 129, 453-460.
[Huang 2007] Huang, S.; Yu, H.; Chen, X. Disaccharides as sialic acid aldolase substrates: Synthesis of disaccharides containing a sialic acid at the reducing end (2007), Angew. Chem. Int. Ed. Engl., 46, 2249-2253.
[Wang 2006] Wang, T.; Lee, W. Production of 2-keto-3-deoxy-D-glycero-D-galacto-nonopyranulosonic acid (KDN) using fusion protein of N-acetyl-D-neuraminic acid aldolase (2006), Biochem. Eng. J., 29, 75-80.
[Yu 2006] Yu, H.; Chen, X. Aldolase-catalyzed synthesis of beta-D-Galp-(1-->9)-D-KDN: a novel acceptor for sialyltransferases (2006), Org. Lett., 8, 2393-2396.
[Paccalet 2007] Paccalet, T.; Bardor, M.; Rihouey, C.; Delmas, F.; Chevalier, C.; DAoust, M.A.; Faye, L.; Vezina, L.; Gomord, V.; Lerouge, P. Engineering of a sialic acid synthesis pathway in transgenic plants by expression of bacterial Neu5Ac-synthesizing enzymes (2007), Plant Biotechnol. J., 5, 16-25.
[Li 2008] Li, Y.; Yu, H.; Cao, H.; Lau, K.; Muthana, S.; Tiwari, V.K.; Son, B.; Chen, X. Pasteurella multocida sialic acid aldolase: a promising biocatalyst (2008), Appl. Microbiol. Biotechnol., 79, 963-970.
[Chu 2009] Chu, H.Y.; Zheng, Q.C.; Zhao, Y.S.; Zhang, H.X. Homology modeling and molecular dynamics study on N-acetylneuraminate lyase (2009), J. Mol. Model., 15, 323-328.
[Campeotto 2009] Campeotto, I.; Carr, S.B.; Trinh, C.H.; Nelson, A.S.; Berry, A.; Phillips, S.E.; Pearson, A.R. Structure of an Escherichia coli N-acetyl-D-neuraminic acid lyase mutant, E192N, in complex with pyruvate at 1.45 A resolution (2009), Acta Crystallogr. Sect. F, 65, 1088-1090.
[Hu 2010] Hu, S.; Chen, J.; Yang, Z.; Shao, L.; Bai, H.; Luo, J.; Jiang, W.; Yang, Y. Coupled bioconversion for preparation of N-acetyl-D-neuraminic acid using immobilized N-acetyl-D-glucosamine-2-epimerase and N-acetyl-D-neuraminic acid lyase (2010), Appl. Microbiol. Biotechnol., 85, 1383-1391.
[Zhang 2010] Zhang, Y.; Tao, F.; Du, M.; Ma, C.; Qiu, J.; Gu, L.; He, X.; Xu, P. An efficient method for N-acetyl-D-neuraminic acid production using coupled bacterial cells with a safe temperature-induced system (2010), Appl. Microbiol. Biotechnol., 86, 481-489.
[Devenish 2009] Devenish, S.R.; Gerrard, J.A. The quaternary structure of Escherichia coli N-acetylneuraminate lyase is essential for functional expression (2009), Biochem. Biophys. Res. Commun., 388, 107-111.
[Sanchez-Carron 2011] Sanchez-Carron, G.; Garcia-Garcia, M.I.; Lopez-Rodriguez, A.B.; Jimenez-Garcia, S.; Sola-Carvajal, A.; Garcia-Carmona, F.; Sanchez-Ferrer, A. Molecular characterization of a novel N-acetylneuraminate lyase from Lactobacillus plantarum WCFS1 (2011), Appl. Environ. Microbiol., 77, 2471-2478.
[Gao 2011] Gao, C.; Xu, X.; Zhang, X.; Che, B.; Ma, C.; Qiu, J.; Tao, F.; Xu, P. Chemoenzymatic synthesis of N-acetyl-D-neuraminic acid from N-acetyl-D-glucosamine using the spore surface displayed N-acetyl-D-neuraminic acid aldolase (2011), Appl. Environ. Microbiol., 77, 7080-7083.
[Garcia-Garcia 2011] Garcia-Garcia, M.I.; Sola-Carvajal, A.; Sanchez-Carron, G.; Garcia-Carmona, F.; Sanchez-Ferrer, A. New stabilized FastPrep-CLEAs for sialic acid synthesis (2011), Biores. Technol., 102, 6186-6191.
[Campeotto 2010] Campeotto, I.; Bolt, A.H.; Harman, T.A.; Dennis, C.; Trinh, C.H.; Phillips, S.E.; Nelson, A.; Pearson, A.R.; Berry, A. Structural insights into substrate specificity in variants of N-acetylneuraminic acid lyase produced by directed evolution (2010), J. Mol. Biol., 404, 56-69.
[Daniels 2014] Daniels, A.D.; Campeotto, I.; van der Kamp, M.W.; Bolt, A.H.; Trinh, C.H.; Phillips, S.E.; Pearson, A.R.; Nelson, A.; Mulholland, A.J.; Berry, A. Reaction mechanism of N-acetylneuraminic acid lyase revealed by a combination of crystallography, QM/MM simulation, and mutagenesis (2014), ACS Chem. Biol., 9, 1025-1032.
[Huynh 2013] Huynh, N.; Aye, A.; Li, Y.; Yu, H.; Cao, H.; Tiwari, V.K.; Shin, D.W.; Chen, X.; Fisher, A.J. Structural basis for substrate specificity and mechanism of N-acetyl-D-neuraminic acid lyase from Pasteurella multocida (2013), Biochemistry, 52, 8570-8579.
[Sun 2013] Sun, W.; Ji, W.; Li, N.; Tong, P.; Cheng, J.; He, Y.; Chen, Y.; Chen, X.; Wu, J.; Ouyang, P.; Xie, J.; Ying, H. Construction and expression of a polycistronic plasmid encoding N-acetylglucosamine 2-epimerase and N-acetylneuraminic acid lyase simultaneously for production of N-acetylneuraminic acid (2013), Biores. Technol., 130, 23-29.
[Timms 2013] Timms, N.; Windle, C.L.; Polyakova, A.; Ault, J.R.; Trinh, C.H.; Pearson, A.R.; Nelson, A.; Berry, A. Structural insights into the recovery of aldolase activity in N-acetylneuraminic acid lyase by replacement of the catalytically active lysine with gamma-thialysine by using a chemical mutagenesis strategy (2013), ChemBioChem, 14, 474-481.
[Garcia Garcia 2012] Garcia Garcia, M.I.; Sola Carvajal, A.; Garcia Carmona, F.; Sanchez Ferrer, A. Characterization of a novel N-acetylneuraminate lyase from Staphylococcus carnosus TM300 and its application to N-acetylneuraminic acid production (2012), J. Agric. Food Chem., 60, 7450-7456.
[Xiao 2013] Xiao, S.; Li, R.; Diao, H.; Zhao, F.; Ye, X. Progesterone receptor-mediated regulation of N-acetylneuraminate pyruvate lyase (NPL) in mouse uterine luminal epithelium and nonessential role of NPL in uterine function (2013), PLoS ONE, 8, e65607.
[Wang 2017] Wang, Z.; Zhuang, W.; Cheng, J.; Sun, W.; Wu, J.; Chen, Y.; Ying, H. In vivo multienzyme complex coconstruction of N-acetylneuraminic acid lyase and N-acetylglucosamine-2-epimerase for biosynthesis of N-acetylneuraminic acid (2017), J. Agric. Food Chem., 65, 7467-7475 .
[Wang 2018] Wang, S.L.; Li, Y.L.; Han, Z.; Chen, X.; Chen, Q.J.; Wang, Y.; He, L.S.; Mar. Drugs 16, E80 (2018) Molecular characterization of a novel N-acetylneuraminate lyase from a deep-sea symbiotic Mycoplasma
[Garcia-Garcia 2014] Garcia-Garcia, M.I.; Gil-Ortiz, F.; Garcia-Carmona, F.; Sanchez-Ferrer, A. First functional and mutational analysis of group 3 N-acetylneuraminate lyases from Lactobacillus antri and Lactobacillus sakei 23K (2014), PLoS ONE, 9, e96976 .
[Ji 2015] Ji, W.; Sun, W.; Feng, J.; Song, T.; Zhang, D.; Ouyang, P.; Gu, Z.; Xie, J. Characterization of a novel N-acetylneuraminic acid lyase favoring industrial N-acetylneuraminic acid synthesis (2015), Sci. Rep., 5, 9341 .